Levamisole
organism not stated, Comparative Toxicogenomics Database, MeSH D007978

Levamisole results in decreased activity of protein:
- ALPL (PMID 18500657)
